DDX39B: innate immunity interactions
Curated in InnateDB. Organism: Homo sapiens.

- BMI1 physically associates with DDX39B (physical association). coimmunoprecipitation, epithelial cell, prostate gland, PMID 24457600
- EEB physically associates with DDX39B (physical association). anti bait coimmunoprecipitation, epithelial cell, prostate gland, PMID 24457600
- RNF2 (RING1B) physically associates with DDX39B (physical association). anti bait coimmunoprecipitation, epithelial cell, prostate gland, PMID 24457600